Trim30a: innate immunity interactions
Curated in InnateDB. Organism: Mus musculus.

Map3k7 physically interacts with Trim30a (physical interaction). anti tag coimmunoprecipitation, kidney cell line, PMID 18345001; coimmunoprecipitation, macrophage, ascites, PMID 18345001
Tab2 physically interacts with Trim30a (physical interaction). anti tag coimmunoprecipitation, kidney cell line, PMID 18345001; coimmunoprecipitation, macrophage, ascites, PMID 18345001
Tab3 physically interacts with Trim30a (physical interaction). anti tag coimmunoprecipitation, kidney cell line, PMID 18345001; coimmunoprecipitation, macrophage, ascites, PMID 18345001
Trim30a interacts with Cebpd (physical association; Trim30a dna). chromatin immunoprecipitation array, macrophage, bone marrow, PMID 19270711